Tau-fluvalinate: biotransformation pathway (enviPath, EAWAG-SOIL)

Under aerobic conditions, tau-fluvalinate is metabolised via hydrolysis and oxidation of the cyano group, breakage of the ester linkage and/or oxidation of the trifluoromethyl group on the aniline ring. The primary degradation products are anilino acid and 3-phenoxybenzaldehyde. Anilino acid is further degraded into haloaniline, and to a lesser extent to diacid, whereas 3- phenoxybenzaldehyde is further degraded into 3- phenoxybenzoic acid. The secondary degradation products are eventually converted into soil bound residues, CO2 and other minor products.